Ancitabine
Homo sapiens, Comparative Toxicogenomics Database, MeSH D003504

Interactions in context:
- MTHFR protein affects the susceptibility to Ancitabine (PMID 18202788)
- TIMP3 protein affects the susceptibility to Ancitabine (PMID 18202788)
